MNXR113340: 4-O-beta-D-mannopyranosyl-D-glucopyranose:phosphate alpha-D-mannosyltransferase

Reaction: alpha-D-mannose 1-phosphate (MNXM1106057) + D-glucose (MNXM1364061) = beta-D-mannosyl-(1->4)-D-glucose (MNXM16324) + phosphate (MNXM9)
Mass and charge balanced.
EC numbers: 2.4.1.281 (4-O-beta-D-mannosyl-D-glucose phosphorylase)

The same reaction in each source database:
- KEGG R09943 (4-O-beta-D-mannopyranosyl-D-glucopyranose:phosphate alpha-D-mannosyltransferase): 4-O-beta-D-Mannopyranosyl-D-glucopyranose + Orthophosphate <=> D-Glucose + D-Mannose 1-phosphate
- MetaCyc RXN-12977: beta-D-mannosyl-(1->4)-D-glucose + phosphate <=> D-glucopyranose + alpha-D-mannose 1-phosphate
- Rhea 32531: beta-D-mannosyl-(1->4)-D-glucose + phosphate = alpha-D-mannose 1-phosphate + D-glucose
- ModelSEED rxn16786 (4-O-beta-D-mannopyranosyl-D-glucopyranose:phosphate alpha-D-mannosyltransferase; R09943): Phosphate + 4-O-beta-D-Mannopyranosyl-D-glucopyranose = D-Glucose + D-Mannose1-phosphate
